Possible Homo sapiens genes, matched automatically to the figure's text: IFNE, FADD, RIPK1, IRF9, TANK, GYPB, IRF3, JUN

Caption: Protein regulation expression patterns overlaid from first biological replicate. Red indicates up-regulation, grey represents proteins not changed in abundance after infection and white represents molecules not identified in SILAC experiment but are part of the known canonical pathway.
Paper: Quantification of the Host Response Proteome after Mammalian Reovirus T1L Infection. Alicia R. Berard, et al. PLoS One. 2012;7(12):e51939. PMC3519901, F7
Pathway figure: Quantification of the Host Response Proteome after Mammalian Reovirus T1L Infection
